MNXR168331: reaction in the MetaNetX namespace

Reaction: dodecanoyl-CoA (MNXM1092909) + 3 malonyl-CoA (MNXM1106093) + 3 H(+) (MNXM1) = 3 CO2 (MNXM13) + 4-hydroxy-6-(2-oxotridecyl)pyran-2-one (MNXM146962) + 4 CoA (MNXM727276)
Mass and charge balanced.

The same reaction in each source database:
- Rhea 43368: dodecanoyl-CoA + 3 malonyl-CoA + 3 H(+) = 4-hydroxy-6-(2-oxotridecyl)pyran-2-one + 3 CO2 + 4 CoA
